Automatic matches of the figure's words to Homo sapiens gene names (unchecked): NANS, SLC17A5, NANP, GNE, RENBP, NPL, NAGK, CMAS, PGM3, UAP1, SLC35A3, SLC35A1, OGT
Automatic matches of the figure's words to Mus musculus gene names (unchecked): Nans, Slc17a5, Nanp, Gne, Renbp, Npl, Hk, Nagk, Cmas, Pgm3, Uap1, Slc35a3, Slc35a1, Ogt, 15T

Caption: The pathways depicted are based on the KEGG aminosugar reference pathway. Full names of the indicated gene/protein are given in the text. The relative gene expression level and milk sialic acid content during first and third week of lactation are indicated by symbols and color code. (*Gene not in array or not expressed; ‘?’ no data that pgm1 can catalyse this step.)
Paper: Sialic Acid Utilisation and Synthesis in the Neonatal Rat Revisited. Peter I. Duncan, et al. PLoS One. 2009;4(12):e8241. PMC2785881, F3
Pathway figure: Sialic Acid Utilisation and Synthesis in the Neonatal Rat Revisited
